(R)-pantothenate biosynthesis in Porphyromonas gingivalis (strain ATCC BAA-308 / W83)

Class: Cofactor biosynthesis

Sub-pathway: (R)-pantoate from 3-methyl-2-oxobutanoate
Step 1 of 2: 3-methyl-2-oxobutanoate hydroxymethyltransferase, gene panB (PG_0588), UniProt Q7MWM0, EC 2.1.2.11
  (6R)-5,10-methylene-5,6,7,8-tetrahydrofolate + 3-methyl-2-oxobutanoate + H2O = 2-dehydropantoate + (6S)-5,6,7,8-tetrahydrofolate [RHEA:11824]
  Cofactors: Mg(2+)
  Location: Cytoplasm
  Evidence for the pathway: by sequence model

Sub-pathway: beta-alanine from L-aspartate
Step 1 of 1: Aspartate 1-decarboxylase, gene panD (PG_1114), UniProt Q7MVF1, EC 4.1.1.11
  L-aspartate + H(+) = beta-alanine + CO2 [RHEA:19497]
  Cofactors: pyruvate
  Location: Cytoplasm
  Function: Catalyzes the pyruvoyl-dependent decarboxylation of aspartate to produce beta-alanine.
  Evidence for the pathway: by sequence model

Sub-pathway: (R)-pantothenate from (R)-pantoate and beta-alanine
Step 1 of 1: Pantothenate synthetase, gene panC (PG_0477), UniProt Q7MWV8, EC 6.3.2.1
  (R)-pantoate + beta-alanine + ATP = (R)-pantothenate + AMP + diphosphate + H(+) [RHEA:10912]
  Location: Cytoplasm
  Evidence for the pathway: by sequence model
